Pebulate
KEGG compound C18755

## Properties
- Formula: C10H21NOS
- Exact mass: 203.1344
- Mol weight: 203.3448

## Classification
- Pesticides > Pesticides > Herbicides > Thiocarbamate herbicides

## Cross-references
- CAS: 1114-71-2
- PubChem: 124489429
- ChEBI: 81939
